Organism: Homo sapiens
Modification: dephosphorylation

Substrates and sites (the sources may list a subunit or partner of the modifying enzyme):
- INSR: Tyr999 [SIGNOR; PMID 10734133]; Tyr1185 [SIGNOR; PMID 10734133]; Tyr1189 [SIGNOR; PMID 10734133]; Tyr1190 [SIGNOR; PMID 10734133]

Enzyme: PTPRH
Protein name: Receptor-type tyrosine-protein phosphatase H